sulfate adenylyltransferase
KEGG ortholog K00958
Symbol: sat, met3
EC: 2.7.7.4

## Reactions catalysed
  ATP + Sulfate <=> Diphosphate + Adenylyl sulfate (R00529)
  ATP + Selenate <=> Diphosphate + Adenylyl selenate (R04929)

## Pathways
  Purine metabolism (map00230)
  Monobactam biosynthesis (map00261)
  Selenocompound metabolism (map00450)
  Sulfur metabolism (map00920)
  Metabolic pathways (map01100)
  Biosynthesis of secondary metabolites (map01110)
  Microbial metabolism in diverse environments (map01120)
  Sulfur cycle (map01320)

## Modules
  Assimilatory sulfate reduction, sulfate => H2S (M00176)
  Dissimilatory sulfate reduction, sulfate => H2S (M00596)

## Functional classification
  Enzymes > 2. Transferases > 2.7  Transferring phosphorus-containing groups > 2.7.7  Nucleotidyltransferases > 2.7.7.4  sulfate adenylyltransferase

## Genes in model organisms
  Saccharomyces cerevisiae (budding yeast): MET3
  Bacillus subtilis subsp. subtilis 168: sat
  Schizosaccharomyces pombe (fission yeast): sua1
  Synechocystis sp. PCC 6803: met3

## Cross-references
  COG: COG2046
  GO: 0004781

## References
  Sperling D et al. Dissimilatory ATP sulfurylase from the hyperthermophilic sulfate reducer Archaeoglobus fulgidus belongs to the group of homo-oligomeric ATP sulfurylases. FEMS Microbiol Lett 162:257-64 (1998) PMID:9627961
  Hu Y et al. Approaching a complete repository of sequence-verified protein-encoding clones for Saccharomyces cerevisiae. Genome Res 17:536-43 (2007) doi:10.1101/gr.6037607
